Pathway: pterocarpan phytoalexin biosynthesis
Organism: Pisum sativum (Garden pea) (Lathyrus oleraceus)

Class: Phytoalexin biosynthesis

Member: Isoflavone reductase, gene IFR, UniProt P52576, EC 1.3.1.45
  (3R)-vestitone + NADP(+) = 2'-hydroxyformononetin + NADPH + 2 H(+) [RHEA:22560]
